# Gliomas
Organism: Homo sapiens
Source: UniProt tissue, tissue

Members (7):
MIIP, MMP2, RFX4, SUPT7L, TMEM140, TPT1, VCAN